Schematic presentation of local translation regulation in dendritic spines of glutamatergic synapses of hippocampal pyramidal cells in response to synapse stimulation
The molecular view of mechanical stress of brain cells, local translation, and neurodegenerative diseases. T.M. Khlebodarova. Vavilovskii Zhurnal Genet Selektsii. 2021 Feb;25(1):92-100. PMC8629365, F2

mGluR – receptor protein; NLGNs, Shank, PSD95, HOMERI – postsynaptic proteins; PIKE (PI3-kinase enhancer) and Rheb (Ras homologue enriched in brain) – GTPases; PI3K – phosphatidylinositol-3-kinase; Akt – protein kinase B; S6K1 – S6 kinase 1; TSC1/2 – tuberous sclerosis complex 1/2; mTOR (mechanistic target of rapamycin) – serine/threonine kinase; FMRP (fragile X mental retardation protein) – RNA binding protein; PP2A – protein phosphatase 2A; H-RAS – GTPase; RAF1, MEK1/2, ERK1/2 and MNK1/2 – kinases; eIF4E – factor of translation initiation; 4EBP2 – 4E-binding protein; CYFIP1 – cytoplasmic FMRP interacting protein 1. The proteinaceous products of genes whose mutations are associated with neurological disorders are shown in red. Green arrows indicate pathways of local translation activation via PP2A phosphatase and the RAS/ERK signaling pathway. The red arrow indicates blocking via the mTOR signaling pathway.

Candidate Homo sapiens genes, from OCR of the figure and alias matching: TSC2, TSC1, RHEB, EIF4E, HRAS, RAF1
